F2RL3: pathway-derived functional interactions
Reactome functional interaction network. Organism: Homo sapiens.

- F2RL3 acts on [activation, catalysis, same complex, shared input] GNA11, GNA13, GNA14, GNA15, GNAQ, GNB1, GNG2.
- F2RL3 acts on [activation, same complex] GNAI1, GNGT1.
- F2RL3 acts on [activation] HRAS, WUGSC:H_GS165O14.2.
- F2RL3 acts on [catalysis, same complex, shared input] GNA12.
- F2RL3 acts on and is acted on by [activation, catalysis, shared input] F2RL2.
- F2RL3 is acted on by [activation, catalysis, same complex, shared input] F2.
- F2RL3 is acted on by [catalysis, shared input] CYSLTR1, CYSLTR2.